Curated chemical-gene interactions, Comparative Toxicogenomics Database (part 6 of 18)
Organism: Rattus norvegicus

- schizandrin B inhibits the reaction [the compound results in decreased expression of CYP39A1 mRNA] (PMID 31150632)
- CYP3A2 protein results in increased metabolism of the compound (PMID 15988118)
- Alkaloids inhibits the reaction [the compound results in decreased expression of CYP3A23-3A1 protein] (PMID 21224420)
- Alkaloids inhibits the reaction [the compound results in increased expression of CYP3A23-3A1 mRNA] (PMID 21224420)
- Plant Extracts inhibits the reaction [the compound results in decreased expression of CYP3A23-3A1 protein] (PMID 21224420)
- Plant Extracts inhibits the reaction [the compound results in increased expression of CYP3A23-3A1 mRNA] (PMID 21224420)
- schizandrin B inhibits the reaction [the compound results in decreased expression of CYP4A1 mRNA] (PMID 31150632)
- Drugs, Chinese Herbal inhibits the reaction [the compound results in increased expression of CYP4A2 mRNA] (PMID 24582681)
- Silymarin inhibits the reaction [the compound results in increased expression of CYP4A2 mRNA] (PMID 24582681)
- schizandrin B inhibits the reaction [the compound results in decreased expression of CYP4F39 mRNA] (PMID 31150632)
- schizandrin B inhibits the reaction [the compound results in decreased expression of CYP4F4 mRNA] (PMID 31150632)
- 1,3,7,9-tetramethyluric acid inhibits the reaction [[Dietary Fats co-treated with Ethanol co-treated with the compound] results in increased expression of CYP7A1 protein] (PMID 35872049)
- [Dietary Fats co-treated with Ethanol co-treated with the compound] results in increased expression of CYP7A1 protein (PMID 35872049)
- schizandrin B inhibits the reaction [the compound results in decreased expression of CYP7A1 mRNA] (PMID 31150632)
- 1,3,7,9-tetramethyluric acid inhibits the reaction [[Dietary Fats co-treated with Ethanol co-treated with the compound] results in increased expression of CYP8B1 protein] (PMID 35872049)
- [Dietary Fats co-treated with Ethanol co-treated with the compound] results in increased expression of CYP8B1 protein (PMID 35872049)
- schizandrin B inhibits the reaction [the compound results in decreased expression of CYP8B1 mRNA] (PMID 31150632)
- schizandrin B inhibits the reaction [the compound results in increased expression of CYTH2 mRNA] (PMID 31150632)
- schizandrin B inhibits the reaction [the compound results in decreased expression of D2HGDH mRNA] (PMID 31150632)
- schizandrin B inhibits the reaction [the compound results in decreased expression of DAB1 mRNA] (PMID 31150632)
- schizandrin B inhibits the reaction [the compound results in decreased expression of DAB2IP mRNA] (PMID 31150632)
- schizandrin B inhibits the reaction [the compound results in increased expression of DACT2 mRNA] (PMID 31150632)
- schizandrin B inhibits the reaction [the compound results in decreased expression of DARS2 mRNA] (PMID 31150632)
- schizandrin B inhibits the reaction [the compound results in decreased expression of DBP mRNA] (PMID 31150632)
- schizandrin B inhibits the reaction [the compound results in decreased expression of DCAF11 mRNA] (PMID 31150632)
- schizandrin B inhibits the reaction [the compound results in increased expression of DCAF12 mRNA] (PMID 31150632)
- schizandrin B inhibits the reaction [the compound results in increased expression of DCBLD2 mRNA] (PMID 31150632)
- schizandrin B inhibits the reaction [the compound results in increased expression of DCUN1D3 mRNA] (PMID 31150632)
- schizandrin B inhibits the reaction [the compound results in decreased expression of DCXR mRNA] (PMID 31150632)
- schizandrin B inhibits the reaction [the compound results in decreased expression of DDB2 mRNA] (PMID 31150632)
- schizandrin B inhibits the reaction [the compound results in decreased expression of DDC mRNA] (PMID 31150632)
- baicalein inhibits the reaction [the compound results in increased expression of DDIT3 protein] (PMID 33779329)
- [Dimethylformamide co-treated with the compound] results in increased expression of DDIT3 mRNA (PMID 20097184)
- schizandrin B inhibits the reaction [the compound results in increased expression of DDIT3 mRNA] (PMID 31150632)
- schizandrin B inhibits the reaction [the compound results in decreased expression of DDO mRNA] (PMID 31150632)
- [the compound results in increased metabolism of DDT protein] which results in increased expression of DDT protein modified form (PMID 36804491)
- schizandrin B inhibits the reaction [the compound results in decreased expression of DDT mRNA] (PMID 31150632)
- schizandrin B inhibits the reaction [the compound results in increased expression of DDX1 mRNA] (PMID 31150632)
- schizandrin B inhibits the reaction [the compound results in increased expression of DDX10 mRNA] (PMID 31150632)
- schizandrin B inhibits the reaction [the compound results in increased expression of DDX18 mRNA] (PMID 31150632)
- schizandrin B inhibits the reaction [the compound results in increased expression of DDX21 mRNA] (PMID 31150632)
- schizandrin B inhibits the reaction [the compound results in increased expression of DDX24 mRNA] (PMID 31150632)
- schizandrin B inhibits the reaction [the compound results in increased expression of DDX27 mRNA] (PMID 31150632)
- schizandrin B inhibits the reaction [the compound results in increased expression of DDX31 mRNA] (PMID 31150632)
- schizandrin B inhibits the reaction [the compound results in increased expression of DDX39A mRNA] (PMID 31150632)
- schizandrin B inhibits the reaction [the compound results in increased expression of DDX42 mRNA] (PMID 31150632)
- schizandrin B inhibits the reaction [the compound results in increased expression of DDX49 mRNA] (PMID 31150632)
- schizandrin B inhibits the reaction [the compound results in increased expression of DDX50 mRNA] (PMID 31150632)
- schizandrin B inhibits the reaction [the compound results in increased expression of DDX56 mRNA] (PMID 31150632)
- schizandrin B inhibits the reaction [the compound results in decreased expression of DDX60 mRNA] (PMID 31150632)
- schizandrin B inhibits the reaction [the compound results in decreased expression of DECR1 mRNA] (PMID 31150632)
- schizandrin B inhibits the reaction [the compound results in decreased expression of DECR2 mRNA] (PMID 31150632)
- schizandrin B inhibits the reaction [the compound results in decreased expression of DENND1C mRNA] (PMID 31150632)
- schizandrin B inhibits the reaction [the compound results in decreased expression of DENND2B mRNA] (PMID 31150632)
- schizandrin B inhibits the reaction [the compound results in increased expression of DENND2C mRNA] (PMID 31150632)
- schizandrin B inhibits the reaction [the compound results in decreased expression of DENND6B mRNA] (PMID 31150632)
- schizandrin B inhibits the reaction [the compound results in decreased expression of DEPP1 mRNA] (PMID 31150632)
- schizandrin B inhibits the reaction [the compound results in decreased expression of DEPTOR mRNA] (PMID 31150632)
- schizandrin B inhibits the reaction [the compound results in decreased expression of DERA mRNA] (PMID 31150632)
- schizandrin B inhibits the reaction [the compound results in increased expression of DERL3 mRNA] (PMID 31150632)
- Resveratrol inhibits the reaction [the compound affects the expression of DES protein] (PMID 23262250)
- schizandrin B inhibits the reaction [the compound results in increased expression of DES mRNA] (PMID 31150632)
- Thalidomide inhibits the reaction [the compound results in increased expression of DES protein] (PMID 17030452)
- schizandrin B inhibits the reaction [the compound results in decreased expression of DGAT2 mRNA] (PMID 31150632)
- schizandrin B inhibits the reaction [the compound results in decreased expression of DGKA mRNA] (PMID 31150632)
- schizandrin B inhibits the reaction [the compound results in increased expression of DGKH mRNA] (PMID 31150632)
- schizandrin B inhibits the reaction [the compound results in decreased expression of DHFR mRNA] (PMID 31150632)
- schizandrin B inhibits the reaction [the compound results in decreased expression of DHRS1 mRNA] (PMID 31150632)
- schizandrin B inhibits the reaction [the compound results in decreased expression of DHRS11 mRNA] (PMID 31150632)
- schizandrin B inhibits the reaction [the compound results in decreased expression of DHRS3 mRNA] (PMID 31150632)
- schizandrin B inhibits the reaction [the compound results in decreased expression of DHRS4 mRNA] (PMID 31150632)
- schizandrin B inhibits the reaction [the compound results in decreased expression of DHTKD1 mRNA] (PMID 31150632)
- schizandrin B inhibits the reaction [the compound results in increased expression of DHX33 mRNA] (PMID 31150632)
- schizandrin B inhibits the reaction [the compound results in decreased expression of DHX58 mRNA] (PMID 31150632)
- schizandrin B inhibits the reaction [the compound results in increased expression of DIEXF mRNA] (PMID 31150632)
- schizandrin B inhibits the reaction [the compound results in increased expression of DIMT1 mRNA] (PMID 31150632)
- schizandrin B inhibits the reaction [the compound results in decreased expression of DIO1 mRNA] (PMID 31150632)
- schizandrin B inhibits the reaction [the compound results in increased expression of DIO3 mRNA] (PMID 31150632)
- schizandrin B inhibits the reaction [the compound results in increased expression of DKC1 mRNA] (PMID 31150632)
- schizandrin B inhibits the reaction [the compound results in decreased expression of DLG3 mRNA] (PMID 31150632)
- schizandrin B inhibits the reaction [the compound results in increased expression of DMBT1 mRNA] (PMID 31150632)
- schizandrin B inhibits the reaction [the compound results in decreased expression of DMGDH mRNA] (PMID 31150632)
- schizandrin B inhibits the reaction [the compound results in decreased expression of DMPK mRNA] (PMID 31150632)
- schizandrin B inhibits the reaction [the compound results in increased expression of DNAJB11 mRNA] (PMID 31150632)
- schizandrin B inhibits the reaction [the compound results in increased expression of DNAJB4 mRNA] (PMID 31150632)
- schizandrin B inhibits the reaction [the compound results in increased expression of DNAJB9 mRNA] (PMID 31150632)
- schizandrin B inhibits the reaction [the compound results in decreased expression of DNAJC12 mRNA] (PMID 31150632)
- schizandrin B inhibits the reaction [the compound results in decreased expression of DNAJC19 mRNA] (PMID 31150632)
- schizandrin B inhibits the reaction [the compound results in increased expression of DNAJC2 mRNA] (PMID 31150632)
- schizandrin B inhibits the reaction [the compound results in increased expression of DNAJC25 mRNA] (PMID 31150632)
- schizandrin B inhibits the reaction [the compound results in increased expression of DNAJC3 mRNA] (PMID 31150632)
- schizandrin B inhibits the reaction [the compound results in decreased expression of DNASE2 mRNA] (PMID 31150632)
- schizandrin B inhibits the reaction [the compound results in increased expression of DNLZ mRNA] (PMID 31150632)
- Melatonin inhibits the reaction [the compound results in decreased expression of DNM1L protein] (PMID 26882442)
- [Methionine co-treated with Betaine co-treated with Choline co-treated with Folic Acid] inhibits the reaction [the compound results in increased expression of DNMT1 protein] (PMID 39736447)
- schizandrin B inhibits the reaction [the compound results in increased expression of DOC2A mRNA] (PMID 31150632)
- schizandrin B inhibits the reaction [the compound results in decreased expression of DOLK mRNA] (PMID 31150632)
- schizandrin B inhibits the reaction [the compound results in decreased expression of DPF3 mRNA] (PMID 31150632)
- schizandrin B inhibits the reaction [the compound results in increased expression of DPH1 mRNA] (PMID 31150632)
- schizandrin B inhibits the reaction [the compound results in decreased expression of DPY19L3 mRNA] (PMID 31150632)
- schizandrin B inhibits the reaction [the compound results in decreased expression of DPYD mRNA] (PMID 31150632)
- schizandrin B inhibits the reaction [the compound results in decreased expression of DPYS mRNA] (PMID 31150632)
- schizandrin B inhibits the reaction [the compound results in decreased expression of DRAM2 mRNA] (PMID 31150632)
- schizandrin B inhibits the reaction [the compound results in increased expression of DSC2 mRNA] (PMID 31150632)
- schizandrin B inhibits the reaction [the compound results in decreased expression of DTD2 mRNA] (PMID 31150632)
- schizandrin B inhibits the reaction [the compound results in increased expression of DUS4L mRNA] (PMID 31150632)
- schizandrin B inhibits the reaction [the compound results in increased expression of DUSP10 mRNA] (PMID 31150632)
- schizandrin B inhibits the reaction [the compound results in increased expression of DUSP16 mRNA] (PMID 31150632)
- schizandrin B inhibits the reaction [the compound results in decreased expression of DUSP28 mRNA] (PMID 31150632)
- schizandrin B inhibits the reaction [the compound results in increased expression of DUSP4 mRNA] (PMID 31150632)
- schizandrin B inhibits the reaction [the compound results in increased expression of DUSP8 mRNA] (PMID 31150632)
- schizandrin B inhibits the reaction [the compound results in decreased expression of DUT mRNA] (PMID 31150632)
- schizandrin B inhibits the reaction [the compound results in increased expression of DYNLL1 mRNA] (PMID 31150632)
- schizandrin B inhibits the reaction [the compound results in increased expression of DYNLT1 mRNA] (PMID 31150632)
- schizandrin B inhibits the reaction [the compound results in decreased expression of DYNLT3 mRNA] (PMID 31150632)
- schizandrin B inhibits the reaction [the compound results in decreased expression of DYRK1B mRNA] (PMID 31150632)
- schizandrin B inhibits the reaction [the compound results in increased expression of DYRK3 mRNA] (PMID 31150632)
- schizandrin B inhibits the reaction [the compound results in increased expression of E2F4 mRNA] (PMID 31150632)
- schizandrin B inhibits the reaction [the compound results in increased expression of E2F5 mRNA] (PMID 31150632)
- schizandrin B inhibits the reaction [the compound results in increased expression of EAF1 mRNA] (PMID 31150632)
- schizandrin B inhibits the reaction [the compound results in increased expression of EBNA1BP2 mRNA] (PMID 31150632)
- schizandrin B inhibits the reaction [the compound results in decreased expression of EBP mRNA] (PMID 31150632)
- schizandrin B inhibits the reaction [the compound results in increased expression of ECE2 mRNA] (PMID 31150632)
- schizandrin B inhibits the reaction [the compound results in decreased expression of ECH1 mRNA] (PMID 31150632)
- schizandrin B inhibits the reaction [the compound results in decreased expression of ECHDC2 mRNA] (PMID 31150632)
- schizandrin B inhibits the reaction [the compound results in decreased expression of ECHDC3 mRNA] (PMID 31150632)
- schizandrin B inhibits the reaction [the compound results in decreased expression of ECHS1 mRNA] (PMID 31150632)
- schizandrin B inhibits the reaction [the compound results in decreased expression of ECI2 mRNA] (PMID 31150632)
- schizandrin B inhibits the reaction [the compound results in decreased expression of ECI3 mRNA] (PMID 31150632)
- schizandrin B inhibits the reaction [the compound results in decreased expression of EDAR mRNA] (PMID 31150632)
- the compound promotes the reaction [EDN1 protein results in increased abundance of Platelet Activating Factor] (PMID 18205269)
- EDNRB protein affects the reaction [the compound promotes the reaction [EDN1 protein results in increased abundance of Platelet Activating Factor]] (PMID 18205269)
- IL10 protein inhibits the reaction [the compound results in increased expression of EDN1 protein] (PMID 12632514)
- schizandrin B inhibits the reaction [the compound results in increased expression of EEF1E1 mRNA] (PMID 31150632)
- schizandrin B inhibits the reaction [the compound results in decreased expression of EEF2K mRNA] (PMID 31150632)
- schizandrin B inhibits the reaction [the compound results in increased expression of EFL1 mRNA] (PMID 31150632)
- IL10 protein affects the reaction [the compound results in increased expression of EGF mRNA] (PMID 16097045)
- IL10 protein affects the reaction [the compound results in increased expression of EGF protein] (PMID 16097045)
- Rutin inhibits the reaction [the compound results in increased expression of EGF mRNA] (PMID 26062544)
- schizandrin B inhibits the reaction [the compound results in decreased expression of EGF mRNA] (PMID 31150632)
- Curcumin inhibits the reaction [the compound results in increased expression of EGFR mRNA] (PMID 18006644)
- [Diethylnitrosamine co-treated with the compound] results in increased phosphorylation of EGFR protein (PMID 29923357)
- [Methionine co-treated with Betaine co-treated with Choline co-treated with Folic Acid] inhibits the reaction [the compound results in increased expression of EGFR mRNA] (PMID 39736447)
- Plant Extracts inhibits the reaction [[Diethylnitrosamine co-treated with the compound] results in increased phosphorylation of EGFR protein] (PMID 29923357)
- schizandrin B inhibits the reaction [the compound results in increased expression of EGLN3 mRNA] (PMID 31150632)
- schizandrin B inhibits the reaction [the compound results in increased expression of EHD4 mRNA] (PMID 31150632)
- schizandrin B inhibits the reaction [the compound results in decreased expression of EHHADH mRNA] (PMID 31150632)
- schizandrin B inhibits the reaction [the compound results in decreased expression of EI24 mRNA] (PMID 31150632)
- schizandrin B inhibits the reaction [the compound results in increased expression of EID3 mRNA] (PMID 31150632)
- schizandrin B inhibits the reaction [the compound results in increased expression of EIF1A mRNA] (PMID 31150632)
- schizandrin B inhibits the reaction [the compound results in increased expression of EIF1AD mRNA] (PMID 31150632)
- baicalein inhibits the reaction [the compound results in increased expression of EIF2AK3 protein] (PMID 33779329)
- [Dimethylformamide co-treated with the compound] results in increased expression of EIF2AK3 protein modified form (PMID 20097184)
- schizandrin B inhibits the reaction [the compound results in increased expression of EIF2B3 mRNA] (PMID 31150632)
- schizandrin B inhibits the reaction [the compound results in increased expression of EIF2S1 mRNA] (PMID 31150632)
- schizandrin B inhibits the reaction [the compound results in increased expression of EIF3B mRNA] (PMID 31150632)
- schizandrin B inhibits the reaction [the compound results in increased expression of EIF3C mRNA] (PMID 31150632)
- schizandrin B inhibits the reaction [the compound results in increased expression of EIF3D mRNA] (PMID 31150632)
- schizandrin B inhibits the reaction [the compound results in increased expression of EIF3J mRNA] (PMID 31150632)
- schizandrin B inhibits the reaction [the compound results in increased expression of EIF4A1 mRNA] (PMID 31150632)
- schizandrin B inhibits the reaction [the compound results in increased expression of EIF4EBP1 mRNA] (PMID 31150632)
- schizandrin B inhibits the reaction [the compound results in increased expression of EIF5-PS1 mRNA] (PMID 31150632)
- schizandrin B inhibits the reaction [the compound results in increased expression of EIF6-PS1 mRNA] (PMID 31150632)
- schizandrin B inhibits the reaction [the compound results in increased expression of ELF4 mRNA] (PMID 31150632)
- schizandrin B inhibits the reaction [the compound results in increased expression of ELFN1 mRNA] (PMID 31150632)
- schizandrin B inhibits the reaction [the compound results in decreased expression of ELMOD3 mRNA] (PMID 31150632)
- schizandrin B inhibits the reaction [the compound results in decreased expression of ELOVL2 mRNA] (PMID 31150632)
- schizandrin B inhibits the reaction [the compound results in increased expression of ELOVL7 mRNA] (PMID 31150632)
- schizandrin B inhibits the reaction [the compound results in decreased expression of EMCN mRNA] (PMID 31150632)
- schizandrin B inhibits the reaction [the compound results in decreased expression of ENPP2 mRNA] (PMID 31150632)
- schizandrin B inhibits the reaction [the compound results in decreased expression of ENPP5 mRNA] (PMID 31150632)
- schizandrin B inhibits the reaction [the compound results in decreased expression of ENTPD4 mRNA] (PMID 31150632)
- schizandrin B inhibits the reaction [the compound results in increased expression of ENTPD5 mRNA] (PMID 31150632)
- schizandrin B inhibits the reaction [the compound results in decreased expression of ENTPD8 mRNA] (PMID 31150632)
- schizandrin B inhibits the reaction [the compound results in increased expression of EOGT mRNA] (PMID 31150632)
- schizandrin B inhibits the reaction [the compound results in decreased expression of EPB41L4B mRNA] (PMID 31150632)
- schizandrin B inhibits the reaction [the compound results in increased expression of EPCAM mRNA] (PMID 31150632)
- 1,2,4-triazole analog inhibits the reaction [[Diethylnitrosamine co-treated with the compound] results in increased expression of EPHB4 protein] (PMID 28693887)
- [Diethylnitrosamine co-treated with the compound] results in increased expression of EPHB4 protein (PMID 28693887)
- schizandrin B inhibits the reaction [the compound results in decreased expression of EPHB6 mRNA] (PMID 31150632)
- Plant Extracts inhibits the reaction [the compound results in decreased expression of EPHX1 mRNA] (PMID 21994235)
- thymoquinone inhibits the reaction [the compound results in decreased expression of EPHX1 mRNA] (PMID 21994235)
- schizandrin B inhibits the reaction [the compound results in decreased expression of EPHX2 mRNA] (PMID 31150632)
- schizandrin B inhibits the reaction [the compound results in increased expression of EPN2 mRNA] (PMID 31150632)
- schizandrin B inhibits the reaction [the compound results in decreased expression of ERBB3 mRNA] (PMID 31150632)
- schizandrin B inhibits the reaction [the compound results in increased expression of ERC2 mRNA] (PMID 31150632)
- schizandrin B inhibits the reaction [the compound results in increased expression of ERCC1 mRNA] (PMID 31150632)
- schizandrin B inhibits the reaction [the compound results in decreased expression of ERGIC3 mRNA] (PMID 31150632)
- schizandrin B inhibits the reaction [the compound results in increased expression of ERH mRNA] (PMID 31150632)
- baicalein inhibits the reaction [the compound results in increased expression of ERN1 protein] (PMID 33779329)
- schizandrin B inhibits the reaction [the compound results in increased expression of ERN1 mRNA] (PMID 31150632)
- schizandrin B inhibits the reaction [the compound results in decreased expression of ESD mRNA] (PMID 31150632)
- schizandrin B inhibits the reaction [the compound results in decreased expression of ESRRG mRNA] (PMID 31150632)
- schizandrin B inhibits the reaction [the compound results in increased expression of ESYT1 mRNA] (PMID 31150632)
- schizandrin B inhibits the reaction [the compound results in decreased expression of ETFA mRNA] (PMID 31150632)
- schizandrin B inhibits the reaction [the compound results in decreased expression of ETFB mRNA] (PMID 31150632)
- schizandrin B inhibits the reaction [the compound results in decreased expression of ETFDH mRNA] (PMID 31150632)
- schizandrin B inhibits the reaction [the compound results in decreased expression of ETNK2 mRNA] (PMID 31150632)
- schizandrin B inhibits the reaction [the compound results in increased expression of ETS2 mRNA] (PMID 31150632)
- schizandrin B inhibits the reaction [the compound results in decreased expression of ETV3 mRNA] (PMID 31150632)
- schizandrin B inhibits the reaction [the compound results in decreased expression of EVA1A mRNA] (PMID 31150632)
- schizandrin B inhibits the reaction [the compound results in decreased expression of EVI5 mRNA] (PMID 31150632)
- schizandrin B inhibits the reaction [the compound results in decreased expression of EVI5L mRNA] (PMID 31150632)
- schizandrin B inhibits the reaction [the compound results in increased expression of EXOSC1 mRNA] (PMID 31150632)
- schizandrin B inhibits the reaction [the compound results in decreased expression of EXTL1 mRNA] (PMID 31150632)
- schizandrin B inhibits the reaction [the compound results in decreased expression of EXTL2 mRNA] (PMID 31150632)
- schizandrin B inhibits the reaction [the compound results in decreased expression of F10 mRNA] (PMID 31150632)
- schizandrin B inhibits the reaction [the compound results in decreased expression of F11 mRNA] (PMID 31150632)
- schizandrin B inhibits the reaction [the compound results in decreased expression of F13B mRNA] (PMID 31150632)
- schizandrin B inhibits the reaction [the compound results in decreased expression of F2 mRNA] (PMID 31150632)
- schizandrin B inhibits the reaction [the compound results in increased expression of F2RL1 mRNA] (PMID 31150632)
- Rivaroxaban inhibits the reaction [the compound results in increased expression of F3 protein] (PMID 30719803)
- schizandrin B inhibits the reaction [the compound results in decreased expression of F7 mRNA] (PMID 31150632)
- schizandrin B inhibits the reaction [the compound results in decreased expression of FAAH mRNA] (PMID 31150632)
- schizandrin B inhibits the reaction [the compound results in decreased expression of FABP1 mRNA] (PMID 31150632)
- schizandrin B inhibits the reaction [the compound results in decreased expression of FABP12 mRNA] (PMID 31150632)
- Rutin inhibits the reaction [the compound results in increased expression of FADD mRNA] (PMID 26062544)
- schizandrin B inhibits the reaction [the compound results in decreased expression of FADS1 mRNA] (PMID 31150632)
- schizandrin B inhibits the reaction [the compound results in decreased expression of FADS2 mRNA] (PMID 31150632)
- schizandrin B inhibits the reaction [the compound results in decreased expression of FADS6 mRNA] (PMID 31150632)
- schizandrin B inhibits the reaction [the compound results in decreased expression of FAH mRNA] (PMID 31150632)
- schizandrin B inhibits the reaction [the compound results in decreased expression of FAHD1 mRNA] (PMID 31150632)
- schizandrin B inhibits the reaction [the compound results in decreased expression of FAHD2A mRNA] (PMID 31150632)
- schizandrin B inhibits the reaction [the compound results in decreased expression of FAM117A mRNA] (PMID 31150632)
- schizandrin B inhibits the reaction [the compound results in increased expression of FAM118A mRNA] (PMID 31150632)
- schizandrin B inhibits the reaction [the compound results in increased expression of FAM133BL1 mRNA] (PMID 31150632)
- schizandrin B inhibits the reaction [the compound results in increased expression of FAM136A mRNA] (PMID 31150632)
- schizandrin B inhibits the reaction [the compound results in decreased expression of FAM13A mRNA] (PMID 31150632)
- schizandrin B inhibits the reaction [the compound results in decreased expression of FAM149A mRNA] (PMID 31150632)
- schizandrin B inhibits the reaction [the compound results in decreased expression of FAM149B1 mRNA] (PMID 31150632)
- schizandrin B inhibits the reaction [the compound results in increased expression of FAM184A mRNA] (PMID 31150632)
- schizandrin B inhibits the reaction [the compound results in decreased expression of FAM20C mRNA] (PMID 31150632)
- schizandrin B inhibits the reaction [the compound results in decreased expression of FAM210B mRNA] (PMID 31150632)
- schizandrin B inhibits the reaction [the compound results in decreased expression of FAM78A mRNA] (PMID 31150632)
- schizandrin B inhibits the reaction [the compound results in increased expression of FAM83G mRNA] (PMID 31150632)
- schizandrin B inhibits the reaction [the compound results in increased expression of FAM83H mRNA] (PMID 31150632)
- schizandrin B inhibits the reaction [the compound results in increased expression of FAM98A mRNA] (PMID 31150632)
- schizandrin B inhibits the reaction [the compound results in increased expression of FANCC mRNA] (PMID 31150632)
- schizandrin B inhibits the reaction [the compound results in decreased expression of FANCG mRNA] (PMID 31150632)
- IL10 protein promotes the reaction [the compound results in increased expression of FAS mRNA] (PMID 16609999, 17105443)
- IL10 protein promotes the reaction [the compound results in increased expression of FAS protein] (PMID 17105443)
- IL10 protein promotes the reaction [the compound results in increased expression of FASLG mRNA] (PMID 16609999, 17105443)
- IL10 protein promotes the reaction [the compound results in increased expression of FASLG protein] (PMID 17105443)
- schizandrin B inhibits the reaction [the compound results in increased expression of FBL mRNA] (PMID 31150632)
- schizandrin B inhibits the reaction [the compound results in decreased expression of FBP1 mRNA] (PMID 31150632)

Compound: Carbon Tetrachloride (MeSH D002251)
